Complex: Adrenomedullin receptor AM1 complex
Organism: Mus musculus
Complex Portal accession: CPX-3150
Also called: AMD1 receptor; AM1 complex; CALRL-RAMP2 complex; adrenomedullin receptor AM1; CALCRL/RAMP2
Assembly: Heterodimer

A transmembrane, G-protein-coupled signalling receptor complex that serves as the adrenomedullin (AM) receptor to control neovascularization and the stabilization of vascular integrity. AM, a polypeptide, belongs to the calcitonin family of peptides. It is produced by vascular smooth muscle cells and endothelial cells and has strong hypotensive and vasodilation activity. RAMP2 is responsible for transporting CALCRL to the plasma membrane.

Properties: Consisting of the calcitonin receptor-like receptor (CALCRL), a class B G-protein-coupled receptor, and RAMP2, a receptor activity-modifying protein. The ligand binding site resides in the dimerization-interface of the extracellular domains.

Gene Ontology: adrenomedullin receptor activity (GO:0001605); adrenomedullin receptor complex (GO:1903143); adenylate cyclase-activating G-protein coupled receptor signaling pathway (GO:0007189); adrenomedullin receptor signaling pathway (GO:1990410); adrenomedullin binding (GO:1990409)

Components:
- Calcrl (Calcitonin gene-related peptide type 1 receptor, UniProt Q9R1W5), 1 copy
- Ramp2 processed chain (Receptor activity-modifying protein 2, UniProt Q9WUP0-PRO_0000030173), 1 copy

Ligands: Adrenomedullin (AM, ADM) (P97297, PRO_0000000967)
Evidence: biological system reconstruction evidence based on orthology evidence used in manual assertion (ECO:0005544)
References: PMID 18687416, PMID 24115156, PMID 21649645